Possible Homo sapiens genes, matched automatically to the figure's text: RXFP1, NOS1, SMAD2, NOS3, NOS2

Caption: Working model of renoprotective pathways activated by relaxin. Relaxin binds to its receptor, RXFP-1, to activate kinase-signaling pathways (Erk, PI3K, Akt) and gene transcription resulting in activation of the three nitric oxide synthase (NOS) isoforms and production of nitric oxide (NO). Increased NO bioavailability results in vasodilation, increased renal blood flow, increased sodium excretion, and inhibition of TGF-β-Smad2 signaling. Transcription of vascular endothelial growth factor (VEGF) and matrix metalloproteinases is also stimulated. VEGF further stimulates NO production, and matrix metalloproteinases (MMPs) result in cleavage of 1) big-endothelin-1 to stimulate the endothelin type B receptor, further stimulating NO production via an as yet unspecified NOS isoform and 2) collagen. Overall, these pathways result in improved renal function and reduced renal fibrosis. Solid black arrows indicate stimulatory pathways, and dashed gray lines indicate inhibitory pathways.
Paper: The emerging role of relaxin as a novel therapeutic pathway in the treatment of chronic kidney disease. Jennifer M. Sasser. Am J Physiol Regul Integr Comp Physiol. 2013 Sep 15;305(6):R559-R565. PMC3763042, Fig. 1
Pathway figure: Working model of renoprotective pathways activated by relaxin
